Text mining of the figure suggests these Homo sapiens genes: IL3, APC, IL4, LIF
Text mining of the figure suggests these Mus musculus genes: bd, Ie, Il3, am, Cle, Apc, Il4, Lif

Caption: The KEGG pathway schematic diagram of inflammatory bowel disease (IBD).
Paper: Integrated Analysis of Key Pathways and Drug Targets Associated With Vogt-Koyanagi-Harada Disease. Zhijun Chen, et al. Front Immunol. 2020;11:587443. PMC7769821, F4
Pathway figure: KEGG pathway schematic diagram of inflammatory bowel disease (IBD)
